Protein: Arhgap42 (Rho GTPase activating protein 42)
Species: Mus musculus
Database: PhosphoSitePlus regulatory sites
Protein type: GAP; GAP, Rac/Rho
UniProt: B2RQE8

Modified sites with a known effect (1):
- Y342 phosphorylation: MDGKEPIyTLPAIIS | process: cell cycle regulation; cell motility, altered | PMID 18515860
